Ksr1: innate immunity interactions
Curated in InnateDB. Organism: Mus musculus.

CSNK2A1 physically interacts with Ksr1 (physical interaction). pull down, embryonic kidney cell line, PMID 17174095
CSNK2A2 physically interacts with Ksr1 (physical interaction). pull down, embryonic kidney cell line, PMID 17174095
CSNK2B physically interacts with Ksr1 (physical interaction). pull down, embryonic kidney cell line, PMID 17174095
Cleavage reaction involving CASP3 and Ksr1 (cleavage; CASP3 as enzyme, Ksr1 as enzyme target). protease assay, PMID 17613518
Complex of 3 interactors (physical association). anti bait coimmunoprecipitation, brain, PMID 17174095
Complex of 3 interactors (physical association). anti tag coimmunoprecipitation, PMID 12932319
Complex of 3 interactors (physical association). anti tag coimmunoprecipitation, epithelial cell, colon, PMID 15520859
Complex of 3 interactors (physical association). anti tag coimmunoprecipitation, fibroblast, PMID 12932319
Complex of 3 interactors (physical interaction). anti bait coimmunoprecipitation, fibroblast, PMID 12932319
Complex of 4 interactors (physical association). anti bait coimmunoprecipitation, brain, PMID 10891492
Complex of 4 interactors (physical association). anti bait coimmunoprecipitation, brain, PMID 17174095
Complex of 4 interactors (physical interaction). anti bait coimmunoprecipitation, fibroblast, PMID 12932319
Complex of 4 interactors (physical interaction). anti tag coimmunoprecipitation, fibroblast, PMID 17174095
Complex of 6 interactors (physical association). anti tag coimmunoprecipitation, fibroblast, PMID 17174095
Complex of 6 interactors (physical association). anti tag coimmunoprecipitation, fibroblast, embryonic fibroblast cell line, PMID 15121859
MAP2K1 physically interacts with Ksr1 (physical interaction). anti bait coimmunoprecipitation, embryonic kidney cell line, PMID 11741955; two hybrid, PMID 10409742
Map2k1 interacts with Ksr1 (physical association). anti bait coimmunoprecipitation, mammary gland, PMID 17613518; two hybrid, PMID 9427629; enzymatic study, PMID 21144847
Map3k7 physically interacts with Ksr1 (physical interaction). coimmunoprecipitation, brain, PMID 11741534
Mapk1 physically interacts with Ksr1 (physical interaction). anti tag coimmunoprecipitation, fibroblast, fibroblast cell line, PMID 9858547; two hybrid, PMID 9427629; anti tag coimmunoprecipitation, PMID 9427629
Mark3 physically interacts with Ksr1 (physical interaction). anti bait coimmunoprecipitation, brain, PMID 11741534
Phosphorylation of RAF1 by Ksr1 (phosphorylation; RAF1 as enzyme target, Ksr1 as enzyme). protein kinase assay, PMID 11134016
Phosphorylation of Ksr1 by MARK3 (phosphorylation; MARK3 as enzyme, Ksr1 as enzyme target). protein kinase assay, PMID 12941695; protein kinase assay, PMID 11741534
Phosphorylation of Ksr1 by CSNK2A1 (phosphorylation; CSNK2A1 as enzyme, Ksr1 as enzyme target). protein kinase assay, PMID 17174095
RAF1 physically interacts with Ksr1 (physical interaction). pull down, fibroblast, PMID 9115393; enzymatic study, PMID 11134016
Raf1 physically interacts with Ksr1 (physical interaction). anti bait coimmunoprecipitation, PMID 17174095; anti tag coimmunoprecipitation, fibroblast, PMID 17174095; anti bait coimmunoprecipitation, PMID 9115393
YWHAB physically interacts with Ksr1 (physical interaction). pull down, embryonic kidney cell line, PMID 18426801; two hybrid, PMID 10409742
YWHAE physically interacts with Ksr1 (physical interaction). pull down, embryonic kidney cell line, PMID 18426801
YWHAG physically interacts with Ksr1 (physical interaction). pull down, embryonic kidney cell line, PMID 18426801
YWHAH physically interacts with Ksr1 (physical interaction). pull down, embryonic kidney cell line, PMID 18426801
YWHAQ physically interacts with Ksr1 (physical interaction). pull down, embryonic kidney cell line, PMID 18426801
YWHAZ physically interacts with Ksr1 (physical interaction). pull down, embryonic kidney cell line, PMID 18426801; two hybrid, PMID 9115393